5-aminoisoquinoline
Rattus norvegicus, Comparative Toxicogenomics Database, MeSH C549098

Interactions in context:
- 5-aminoisoquinoline inhibits the reaction [Cisplatin results in increased expression of ACTA2 protein] (PMID 29599129)
- 5-aminoisoquinoline inhibits the reaction [Cisplatin results in increased export of OGA protein] (PMID 29599129)
- 5-aminoisoquinoline inhibits the reaction [Cisplatin results in increased expression of PARP1 protein] (PMID 29599129)

Effects on cell and tissue processes:
- 5-aminoisoquinoline inhibits the reaction [Cisplatin results in increased collagen fibril organization], in Kidney (PMID 29599129)
- 5-aminoisoquinoline inhibits the reaction [[Cisplatin affects creatinine metabolic process] which results in increased abundance of Creatinine], in Plasma (PMID 29599129)
- 5-aminoisoquinoline promotes the reaction [[Cisplatin results in increased drinking behavior] which results in increased uptake of Water] (PMID 29599129)
- [5-aminoisoquinoline co-treated with Cisplatin] results in decreased positive regulation of renal sodium excretion, in Plasma (PMID 29599129)
- 5-aminoisoquinoline inhibits the reaction [[Cisplatin affects sodium ion homeostasis] which results in increased abundance of Sodium], in Plasma (PMID 29599129)
- 5-aminoisoquinoline inhibits the reaction [[Cisplatin affects urea metabolic process] which results in increased abundance of Urea], in Plasma (PMID 29599129)
